Relations of Homo sapiens AGL in Comparative Toxicogenomics Database, through Pathway Commons
Pathway Commons computed the links between genes from records about chemicals. Many just mean that two genes share a chemical or a treatment in the cited papers.

AGL catalyses a step that precedes the step catalysed by GSR [PMID 1901343, 24700805]; LDHB [PMID 23437403, 24700805]; NNT [PMID 23504317, 24700805]; NR1I3 [PMID 24700805, 32428594]; PC [PMID 23504317, 24700805]; SOD1 [PMID 24700805, 29419416].
AGL changes the state of ADIPOQ [PMID 24700805, 24802182]; AGER [PMID 19833897, 24700805]; ALB [PMID 16313995, 24700805]; APOB [PMID 19489629, 24700805]; APOE [PMID 24700805, 24802182]; AZGP1 [PMID 24700805, 24802182]; BID [PMID 12388107, 19587355, 24700805]; C1R [PMID 24700805, 24802182]; C1S [PMID 24700805, 24802182]; CALU [PMID 24700805, 24802182]; CASP1 [PMID 24700805, 27783111, 35607288, 35961541]; CASP3 [PMID 17309078, 18004065, 22524206, 23453443, 24349266, 24451382 and 8 more]; CASP9 [PMID 24700805, 30431688]; CCL2 [PMID 16600694, 17665966, 19158351, 22036992, 23329836, 24700805 and 1 more]; CEACAM1 [PMID 19924377, 24700805]; CEBPA [PMID 24376792, 24700805]; CEBPB [PMID 24376792, 24700805]; CEBPD [PMID 24376792, 24700805]; CFL1 [PMID 24700805, 24802182]; CHD2 [PMID 24700805, 29042441]; COL1A1 [PMID 24700805, 24802182]; COL1A2 [PMID 24700805, 24802182]; COL3A1 [PMID 24700805, 24802182]; COL4A2 [PMID 24700805, 24802182]; COL5A1 [PMID 24700805, 24802182].
AGL changes the state of COL6A1 [PMID 24700805, 24802182]; COL6A2 [PMID 24700805, 24802182]; CTSL [PMID 24700805, 24802182]; CXCL5 [PMID 24700805, 32613381]; CXCL8 [PMID 17665966, 21682256, 24700805, 35264022]; DAXX [PMID 14505347, 24700805]; EDN1 [PMID 24376792, 24700805]; ENO1 [PMID 24700805, 24802182]; ENO2 [PMID 24700805, 24802182]; EP300 [PMID 24700805, 25192544]; ERBB2 [PMID 18655187, 24700805]; FN1 [PMID 16320596, 21829520, 24700805, 24802182]; GCG [PMID 838844, 24700805]; GH1 [PMID 838844, 24700805]; GHRL [PMID 24700805, 28834253]; GPT [PMID 24700805, 37586544]; GSDMD [PMID 24700805, 35607288]; GSN [PMID 24700805, 24802182]; HBB [PMID 24700805, 25679220, 28911973]; HIBCH [PMID 24700805, 24802182]; HIF1A [PMID 24700805, 25192544]; HMGB1 [PMID 19833897, 24700805]; HNF4A [PMID 17992261, 24700805]; HP [PMID 24700805, 24802182]; HSP90AA1 [PMID 18655187, 24700805].
AGL changes the state of HSP90B1 [PMID 24700805, 24802182]; HSPB1 [PMID 24700805, 24802182]; ICAM1 [PMID 15304054, 24700805]; IL18 [PMID 24700805, 34212273, 35607288]; IL1B [PMID 19861503, 24700805, 26341651, 30031708, 30802477, 31838053 and 4 more]; IL6 [PMID 14766238, 15304054, 15528032, 17665966, 21682256, 22036992 and 9 more]; INS [PMID 838844, 9032110, 10430617, 10967106, 15153144, 15531508 and 23 more]; IRS1 [PMID 10430617, 24700805]; JUN [PMID 19833897, 24700805, 28478229]; KCNMA1 [PMID 21413024, 24700805]; KCNMB1 [PMID 21413024, 24700805]; MAFA [PMID 24700805]; MAP3K5 [PMID 14505347, 24700805]; MMP1 [PMID 24700805]; MMP2 [PMID 24700805, 26179980]; MMP9 [PMID 24700805, 28478229]; MTOR [PMID 24700805]; NAMPT [PMID 23536823, 24700805]; NCOR1 [PMID 24700805, 33930463]; NR2F1 [PMID 17992261, 24700805]; PAIP2 [PMID 12820898, 24700805]; PARP1 [PMID 17309078, 24700805, 28478229]; PEBP1 [PMID 24700805, 24802182]; PIK3R1 [PMID 10430617, 24700805]; PKM [PMID 23086999, 24700805].
AGL changes the state of PPARGC1A [PMID 24700805, 35445903]; PSMB5 [PMID 24700805, 24802182]; PTGDS [PMID 24700805, 24802182]; PTK2 [PMID 17065336, 17309078, 18973755, 19767878, 19892008, 20224876 and 9 more]; RELA [PMID 19833897, 24700805, 28478229, 33930463]; S100A12 [PMID 19833897, 24700805]; S100A8 [PMID 19833897, 24700805]; S100A9 [PMID 24700805, 24802182]; SELE [PMID 15304054, 24700805]; SERPINE1 [PMID 16320596, 24700805]; SERPINF1 [PMID 24700805, 24802182]; SHBG [PMID 17992261, 24700805]; SIRT1 [PMID 24451382, 24700805]; SLC2A5 [PMID 12820898, 24700805]; SOD1 [PMID 12626432, 24700805]; SOD2 [PMID 17309078, 24700805, 24802182]; SRI [PMID 24700805, 33930463]; TAGLN [PMID 24700805, 24802182]; TAS1R1 [PMID 24700805, 33992720]; TAS1R2 [PMID 24700805, 33992720]; TAS1R3 [PMID 24700805, 33992720]; TCF19 [PMID 24700805, 29042441]; TGFB1 [PMID 17199790, 24700805]; TIMP1 [PMID 24700805, 24802182]; TNF [PMID 11726202, 24700805, 26341651, 30031708, 30802477, 31838053 and 4 more].
AGL changes the state of TNFRSF11B [PMID 19924377, 24700805]; TXN [PMID 24700805, 24802182]; UCHL3 [PMID 24700805, 24802182]; VCAM1 [PMID 15304054, 24700805]; VEGFA [PMID 12147617, 24700805]; VIM [PMID 24700805, 24802182]; XBP1 [PMID 24700805, 31022492]; XRCC5 [PMID 22926048, 24700805]; XRCC6 [PMID 22926048, 24700805]; YY1 [PMID 24700805, 35445903].
AGL controls consumption of glycogen [PMID 24700805].
AGL is affected by (-)-epigallocatechin 3-gallate [PMID 22079256]; 2-methylcholine [PMID 21179406]; Arsenic [PMID 25304211]; Arsenic Trioxide [PMID 25419056]; Bisphenol B [PMID 34186270]; Licochalcone B [PMID 33647349]; N(alpha)-methyl-L-tryptophan [PMID 31054353]; Silver [PMID 26014281]; acrolein [PMID 32699268]; acrylamide [PMID 32763439]; aflatoxin B1 [PMID 22100608]; aflatoxin M1 [PMID 30928695]; all-trans-retinoic acid [PMID 33167477]; alpha-pinene [PMID 32699268]; aristolochic acid A [PMID 33212167]; benzo[a]pyrene [PMID 27901495, 32234424]; bisphenol A [PMID 37567409]; butanal [PMID 26079696]; cadmium atom [PMID 35301059]; calcitriol [PMID 26485663]; cobalt dichloride [PMID 19320972, 24386269]; copper(II) sulfate [PMID 19549813]; cyclosporin A [PMID 19770486, 20106945, 25562108]; dicrotophos [PMID 28302478]; ivermectin [PMID 32959892].
AGL is affected by methylisothiazolinone [PMID 31629900]; methylmercury chloride [PMID 23179753, 28001369]; motexafin gadolinium [PMID 16357179]; nickel atom [PMID 23195993]; ozone [PMID 32699268]; paracetamol [PMID 21420995, 29067470]; perfluorononanoic acid [PMID 32588087]; perfluorooctane-1-sulfonic acid [PMID 27153767]; phenobarbital [PMID 19159669, 23091169]; potassium chromate [PMID 22079256]; quercetin [PMID 21632981]; sodium arsenite [PMID 28589171, 28595984]; valproic acid [PMID 21427059, 29154799]; volatile organic compound [PMID 32699268]; zinc acetate [PMID 16357179].